OptFlux repository model iOD907: Purine metabolism
Organism: Kluyveromyces lactis NRRL Y-1140
65 reactions and 46 genes.

- C00002 ATP + C00224_Adenylyl sulfate_C10H14N5O10PS -> C01260_P1,P4-Bis(5'-adenosyl) tetraphosphate_C20H28N10O19P4 + C00059 Sulfate in the cytoplasmic. R01618 C3 (Adenylylsulfate+ATP=>Sulfate+P1,P4-Bis(5'-adenosyl)tetraphosphate) (EC 2.7.7.53), encoded by APA2_KLLA0C00847g. KEGG R01618.
- C00342 Thioredoxin + C00002 ATP -> C00001 H2O + C00343_Thioredoxin disulfide_C10H12N4O4S2R4 + C00131 dATP in the cytoplasmic. R02014 C3 (ATP+Thioredoxin=>dATP+Thioredoxindisulfide+H2O) (EC 1.17.4.2), encoded by TRX1_KLULA_KLLA0E16347g. KEGG R02014.
- C00001 H2O + C02350 (S)(+)-Allantoin <-> C00499 Allantoate in the cytoplasmic. R02425 C3 ((S)(+)-Allantoin+H2O<=>Allantoate) (EC 3.5.2.5), encoded by DAL1_KLULA_KLLA0C04301g. KEGG R02425.
- C00499 Allantoate + C00001 H2O -> C00603 (-)-Ureidoglycolate + C00086 Urea in the cytoplasmic. R02422 C3 (Allantoate+H2O=>(-)-Ureidoglycolate+Urea) (EC 3.5.3.4), encoded by DAL2_KLULA_KLLA0B04422g. KEGG R02422.
- C00001 H2O + C00603 (-)-Ureidoglycolate -> C00048 Glyoxylate + C00011 CO2 + 2 C00014 NH3 in the cytoplasmic. R00469 C3 ((-)-Ureidoglycolate+H2O=>Glyoxylate+2NH3+CO2) (EC 3.5.3.19), encoded by DAL3_KLULA_KLLA0E24707g. KEGG R00469.
- C00014 NH3 + C00655_Xanthosine 5'-phosphate_C10H13N4O9P + C00002 ATP -> C00013 Diphosphate + C00144 GMP + C00020 AMP in the cytoplasmic. R01230 C3 (ATP+Xanthosine5'-phosphate+NH3=>AMP+Diphosphate+GMP) (EC 6.3.4.1, 6.3.5.2), encoded by GUA1_KLLA0C07172g. KEGG R01230.
- C00013 Diphosphate + C00130 IMP -> C00119_5-Phospho-alpha-D-ribose 1-diphosphate_C5H13O14P3 + C00262 Hypoxanthine in the cytoplasmic. R01132 C3 (IMP+Diphosphate=>Hypoxanthine+5-Phospho-alpha-D-ribose1-diphosphate) (EC 2.4.2.8), encoded by HPT1_KLULA_KLLA0C06655g. KEGG R01132.
- C00294 Inosine + C00009 Orthophosphate <-> C00262 Hypoxanthine + C00620_alpha-D-Ribose 1-phosphate_C5H11O8P in the cytoplasmic. R01863 C3 (Inosine+Orthophosphate<=>Hypoxanthine+alpha-D-Ribose1-phosphate) (EC 2.4.2.1, 2.4.2.15), encoded by PNP1_KLULA_KLLA0C16621g. KEGG R01863.
- C00212 Adenosine + C00009 Orthophosphate <-> C00147 Adenine + C00620_alpha-D-Ribose 1-phosphate_C5H11O8P in the cytoplasmic. R01561 C3 (Adenosine+Orthophosphate<=>Adenine+alpha-D-Ribose1-phosphate) (EC 2.4.2.1), encoded by PNP1_KLULA_KLLA0C16621g. KEGG R01561.
- C00001 H2O + C00147 Adenine -> C00262 Hypoxanthine + C00014 NH3 in the cytoplasmic. R01244 C3 (Adenine+H2O=>Hypoxanthine+NH3) (EC 3.5.4.2), encoded by AAH1_KLLA0E23167g. KEGG R01244.
- C00013 Diphosphate + C00020 AMP -> C00119_5-Phospho-alpha-D-ribose 1-diphosphate_C5H13O14P3 + C00147 Adenine in the cytoplasmic. R00190 C3 (AMP+Diphosphate=>Adenine+5-Phospho-alpha-D-ribose1-diphosphate) (EC 2.4.2.7, 2.4.2.8), encoded by APT1_KLLA0B01309g or HPT1_KLULA_KLLA0C06655g. KEGG R00190.
- C00013 Diphosphate + C00655_Xanthosine 5'-phosphate_C10H13N4O9P -> C00119_5-Phospho-alpha-D-ribose 1-diphosphate_C5H13O14P3 + C00385 Xanthine in the cytoplasmic. R02142 C3 (Xanthosine5'-phosphate+Diphosphate=>Xanthine+5-Phospho-alpha-D-ribose1-diphosphate) (EC 2.4.2.22, 2.4.2.8), encoded by HPT1_KLULA_KLLA0C06655g or XPT1_KLULA_KLLA0B04158g. KEGG R02142.
- C00013 Diphosphate + C00144 GMP -> C00119_5-Phospho-alpha-D-ribose 1-diphosphate_C5H13O14P3 + C00242 Guanine in the cytoplasmic. R01229 C3 (GMP+Diphosphate=>Guanine+5-Phospho-alpha-D-ribose1-diphosphate) (EC 2.4.2.22, 2.4.2.7, 2.4.2.8), encoded by APT1_KLLA0B01309g or HPT1_KLULA_KLLA0C06655g or XPT1_KLULA_KLLA0B04158g. KEGG R01229.
- C00242 Guanine + C00001 H2O -> C00385 Xanthine + C00014 NH3 in the cytoplasmic. R01676 C3 (Guanine+H2O=>Xanthine+NH3) (EC 3.5.4.3), encoded by GUD1_KLULA_KLLA0D19492g. KEGG R01676.
- C00013 Diphosphate + C04677 1-(5'-Phosphoribosyl)-5-amino-4-imidazolecarboxamide -> C00119_5-Phospho-alpha-D-ribose 1-diphosphate_C5H13O14P3 + C04051 5-Amino-4-imidazolecarboxyamide in the cytoplasmic. R04378 C3 (1-(5'-Phosphoribosyl)-5-amino-4-imidazolecarboxamide+Diphosphate=>5-Amino-4-imidazolecarboxyamide+5-Phospho-alpha-D-ribose1-diphosphate) (EC 2.4.2.7), encoded by APT1_KLLA0B01309g. KEGG R04378.
- C00001 H2O + C00020 AMP -> C00130 IMP + C00014 NH3 in the cytoplasmic. R00181 C3 (AMP+H2O=>IMP+NH3) (EC 3.5.4.17, 3.5.4.6), encoded by AMD1_KLULA_KLLA0D06171g. KEGG R00181.
- C00001 H2O + C00003 NAD+ + C00130 IMP <-> C00004 NADH + C00655_Xanthosine 5'-phosphate_C10H13N4O9P + C00080 H+ in the cytoplasmic. R01130 C3 (IMP+NAD++H2O<=>Xanthosine5'-phosphate+NADH+H+) (EC 1.1.1.205), encoded by IMD4_KLULA_KLLA0B05511g. KEGG R01130.
- C00001 H2O + C00655_Xanthosine 5'-phosphate_C10H13N4O9P -> C01762 Xanthosine + C00009 Orthophosphate in the cytoplasmic. R02719 C3 (Xanthosine5'-phosphate+H2O=>Xanthosine+Orthophosphate) (EC 3.1.3.5), encoded by ISN1_KLULA_KLLA0A02365g. KEGG R02719.
- C01762 Xanthosine + C00009 Orthophosphate -> C00385 Xanthine + C00620_alpha-D-Ribose 1-phosphate_C5H11O8P in the cytoplasmic. R02297 C3 (Xanthosine+Orthophosphate=>Xanthine+alpha-D-Ribose1-phosphate) (EC 2.4.2.1), encoded by PNP1_KLULA_KLLA0C16621g. KEGG R02297.
- C05512 Deoxyinosine + C00009 Orthophosphate -> C00262 Hypoxanthine + C00672_2-Deoxy-D-ribose 1-phosphate_C5H11O7P in the cytoplasmic. R02748 C3 (Deoxyinosine+Orthophosphate=>Hypoxanthine+2-Deoxy-D-ribose1-phosphate) (EC 2.4.2.1, 2.4.2.4), encoded by PNP1_KLULA_KLLA0C16621g. KEGG R02748.
- C00559 Deoxyadenosine + C00009 Orthophosphate -> C00672_2-Deoxy-D-ribose 1-phosphate_C5H11O7P + C00147 Adenine in the cytoplasmic. R02557 C3 (Deoxyadenosine+Orthophosphate=>Adenine+2-Deoxy-D-ribose1-phosphate) (EC 2.4.2.1), encoded by PNP1_KLULA_KLLA0C16621g. KEGG R02557.
- C00330 Deoxyguanosine + C00009 Orthophosphate -> C00242 Guanine + C00672_2-Deoxy-D-ribose 1-phosphate_C5H11O7P in the cytoplasmic. R01969 C3 (Deoxyguanosine+Orthophosphate=>Guanine+2-Deoxy-D-ribose1-phosphate) (EC 2.4.2.1, 2.4.2.4), encoded by PNP1_KLULA_KLLA0C16621g. KEGG R01969.
- C00387 Guanosine + C00009 Orthophosphate -> C00242 Guanine + C00620_alpha-D-Ribose 1-phosphate_C5H11O8P in the cytoplasmic. R02147 C3 (Guanosine+Orthophosphate=>Guanine+alpha-D-Ribose1-phosphate) (EC 2.4.2.1, 2.4.2.15), encoded by PNP1_KLULA_KLLA0C16621g. KEGG R02147.
- C00001 H2O + C00655_Xanthosine 5'-phosphate_C10H13N4O9P + C00002 ATP + C00064 L-Glutamine -> C00025 L-Glutamate + C00013 Diphosphate + C00144 GMP + C00020 AMP in the cytoplasmic. R01231 C3 (ATP+Xanthosine5'-phosphate+L-Glutamine+H2O=>AMP+Diphosphate+GMP+L-Glutamate) (EC 6.3.5.2), encoded by GUA1_KLLA0C07172g. KEGG R01231.
- C00020 AMP + C00002 ATP -> 2 C00008 ADP in the cytoplasmic. R00127 C3 (ATP+AMP=>2ADP) (EC 2.7.4.3), encoded by ADK2_KLULA_KLLA0C17754g or ADK1_KLLA0F13376g. KEGG R00127.
- C00002 ATP + C00008 ADP -> C01260_P1,P4-Bis(5'-adenosyl) tetraphosphate_C20H28N10O19P4 + C00009 Orthophosphate in the cytoplasmic. R00126 C3 (ADP+ATP=>Orthophosphate+P1,P4-Bis(5'-adenosyl)tetraphosphate) (EC 2.7.7.53), encoded by APA2_KLLA0C00847g. KEGG R00126.
- C00002 ATP + C00035 GDP <-> C00044 GTP + C00008 ADP in the cytoplasmic. R00330 C3 (ATP+GDP<=>ADP+GTP) (EC 2.7.4.6), encoded by YNK1_KLULA_KLLA0D03696g. KEGG R00330.
- C00001 H2O + C00008 ADP -> C00020 AMP + C00009 Orthophosphate in the cytoplasmic. R00122 C3 (ADP+H2O=>AMP+Orthophosphate) (EC 3.6.1.5), encoded by YND1_KLULA_KLLA0D13662g. KEGG R00122.
- C00001 H2O + C00020 AMP -> C00212 Adenosine + C00009 Orthophosphate in the cytoplasmic. R00183 C3 (AMP+H2O=>Adenosine+Orthophosphate) (EC 3.1.3.5), encoded by ISN1_KLULA_KLLA0A02365g. KEGG R00183.
- C00001 H2O + C00212 Adenosine -> C00014 NH3 + C00294 Inosine in the cytoplasmic. R01560 C3 (Adenosine+H2O=>Inosine+NH3) (EC 3.5.4.4), encoded by TAD1_KLULA_KLLA0A00759g or TAD2_KLULA_KLLA0C10989g. KEGG R01560.
- C00002 ATP + C00212 Adenosine -> C00020 AMP + C00008 ADP in the cytoplasmic. R00185 C3 (ATP+Adenosine=>ADP+AMP) (EC 2.7.1.74), encoded by URK1_KLULA_KLLA0F06182g. KEGG R00185.
- C00360 dAMP + C00002 ATP <-> C00206 dADP + C00008 ADP in the cytoplasmic. R01547 C3 (ATP+dAMP<=>ADP+dADP) (EC 2.7.4.11, 2.7.4.3), encoded by ADK1_KLLA0F13376g or ADK2_KLULA_KLLA0C17754g or FAP7_KLULA_KLLA0D12386g. KEGG R01547.
- C00044 GTP + C00342 Thioredoxin -> C00001 H2O + C00286 dGTP + C00343_Thioredoxin disulfide_C10H12N4O4S2R4 in the cytoplasmic. R02020 C3 (GTP+Thioredoxin=>dGTP+Thioredoxindisulfide+H2O) (EC 1.17.4.2), encoded by TRX1_KLULA_KLLA0E16347g. KEGG R02020.
- C00001 H2O + C00559 Deoxyadenosine -> C00014 NH3 + C05512 Deoxyinosine in the cytoplasmic. R02556 C3 (Deoxyadenosine+H2O=>Deoxyinosine+NH3) (EC 3.5.4.4), encoded by TAD1_KLULA_KLLA0A00759g or TAD2_KLULA_KLLA0C10989g. KEGG R02556.
- C00001 H2O + C00362 dGMP -> C00330 Deoxyguanosine + C00009 Orthophosphate in the cytoplasmic. R01968 C3 (dGMP+H2O=>Deoxyguanosine+Orthophosphate) (EC 3.1.3.5), encoded by ISN1_KLULA_KLLA0A02365g. KEGG R01968.
- C00001 H2O + C00942_3',5'-Cyclic GMP_C10H12N5O7P -> C00144 GMP in the cytoplasmic. R01234 C3 (3',5'-CyclicGMP+H2O=>GMP) (EC 3.1.4.17, 3.1.4.35), encoded by PDE1_KLULA_KLLA0D11528g or PDE2_KLULA_KLLA0A03619g. KEGG R01234.
- C00144 GMP + C00002 ATP -> C00035 GDP + C00008 ADP in the cytoplasmic. R00332 C3 (ATP+GMP=>ADP+GDP) (EC 2.7.4.8), encoded by GUK1_KLULA_KLLA0B01694g. KEGG R00332.
- C00074 Phosphoenolpyruvate + C00035 GDP -> C00022 Pyruvate + C00044 GTP in the cytoplasmic. R00430 C3 (GDP+Phosphoenolpyruvate=>GTP+Pyruvate) (EC 2.7.1.40), encoded by PYK1_KLLA0F23397g. KEGG R00430.
- C00001 H2O + C00044 GTP -> C00035 GDP + C00009 Orthophosphate in the cytoplasmic. R00335 C3 (GTP+H2O=>GDP+Orthophosphate) (EC 3.6.1.5, 3.6.5.1, 3.6.5.2, 3.6.5.3, 3.6.5.4, 3.6.5.5, 3.6.5.6), encoded by DNM1_KLULA_KLLA0F12892g or FZO1_KLULA_KLLA0E24179g or GEM1_KLLA0A03465g or GUF1_KLLA0C04862g or RHO2_KLULA_KLLA0C13816g or SAR1_KLLA0B02046g or YND1_KLULA_KLLA0D13662g. KEGG R00335.
- C00001 H2O + C00035 GDP -> C00144 GMP + C00009 Orthophosphate in the cytoplasmic. R00328 C3 (GDP+H2O=>GMP+Orthophosphate) (EC 3.6.1.5, 3.6.1.6), encoded by YND1_KLULA_KLLA0D13662g. KEGG R00328.
- C00001 H2O + C00144 GMP -> C00387 Guanosine + C00009 Orthophosphate in the cytoplasmic. R01227 C3 (GMP+H2O=>Guanosine+Orthophosphate) (EC 3.1.3.5), encoded by ISN1_KLULA_KLLA0A02365g. KEGG R01227.
- C00044 GTP -> C00013 Diphosphate + C00942_3',5'-Cyclic GMP_C10H12N5O7P in the cytoplasmic. R00434 C3 (GTP=>3',5'-CyclicGMP+Diphosphate) (EC 4.6.1.1, 4.6.1.2), encoded by CYR1_KLULA_KLLA0F15708g. KEGG R00434.
- C00001 H2O + C00044 GTP -> C00144 GMP + C00013 Diphosphate in the cytoplasmic. R00426 C3 (GTP+H2O=>GMP+Diphosphate) (EC 3.6.1.19, 3.6.1.8), encoded by HAM1_KLLA0B14058g. KEGG R00426.
- C00001 H2O + C00360 dAMP -> C00559 Deoxyadenosine + C00009 Orthophosphate in the cytoplasmic. R02088 C3 (dAMP+H2O=>Deoxyadenosine+Orthophosphate) (EC 3.1.3.5), encoded by ISN1_KLULA_KLLA0A02365g. KEGG R02088.
- C00001 H2O + C00130 IMP -> C00294 Inosine + C00009 Orthophosphate in the cytoplasmic. R01126 C3 (IMP+H2O=>Inosine+Orthophosphate) (EC 3.1.3.5), encoded by ISN1_KLULA_KLLA0A02365g. KEGG R01126.
- C00001 H2O + C11821 5-Hydroxyisourate <-> C12248 5-Hydroxy-2-oxo-4-ureido-2,5-dihydro-1H-imidazole-5-carboxylate in the cytoplasmic. R06601 C3 (5-Hydroxyisourate+H2O<=>5-Hydroxy-2-oxo-4-ureido-2,5-dihydro-1H-imidazole-5-carboxylate) (EC 3.5.2.17), encoded by HIUH_KLULA_KLLA0C11803g. KEGG R06601.
- C00001 H2O + C00007 Oxygen + C00366 Urate -> C00027_Hydrogen peroxide_H2O2 + C11821 5-Hydroxyisourate in the cytoplasmic. R02106 C3 (Urate+Oxygen+H2O=>5-Hydroxyisourate+Hydrogenperoxide) (EC 1.7.3.3), encoded by URIC_KLULA_KLLA0E10935g. KEGG R02106.
- C00001 H2O + C00081 ITP -> C00104 IDP + C00009 Orthophosphate in the cytoplasmic. R00719 C3 (ITP+H2O=>IDP+Orthophosphate) (EC 3.6.1.5), encoded by YND1_KLULA_KLLA0D13662g. KEGG R00719.
- C00001 H2O + C00104 IDP -> C00130 IMP + C00009 Orthophosphate in the cytoplasmic. R00961 C3 (IDP+H2O=>IMP+Orthophosphate) (EC 3.6.1.5, 3.6.1.6), encoded by YND1_KLULA_KLLA0D13662g. KEGG R00961.
- C00001 H2O + C00130 IMP <-> C04734 1-(5'-Phosphoribosyl)-5-formamido-4-imidazolecarboxamide in the cytoplasmic. R01127 C3 (IMP+H2O<=>1-(5'-Phosphoribosyl)-5-formamido-4-imidazolecarboxamide) (EC 2.1.2.3, 3.5.4.10), encoded by ADE17_KLULA_KLLA0F17655g. KEGG R01127.
- C00001 H2O + C00002 ATP + C04376 5'-Phosphoribosyl-N-formylglycinamide + C00064 L-Glutamine -> C04640 2-(Formamido)-N1-(5'-phosphoribosyl)acetamidine + C00025 L-Glutamate + C00008 ADP + C00009 Orthophosphate in the cytoplasmic. R04463 C3 (ATP+5'-Phosphoribosyl-N-formylglycinamide+L-Glutamine+H2O=>ADP+Orthophosphate+2-(Formamido)-N1-(5'-phosphoribosyl)acetamidine+L-Glutamate) (EC 6.3.5.3), encoded by ADE6_KLULA_KLLA0B08063g. KEGG R04463.
- C04640 2-(Formamido)-N1-(5'-phosphoribosyl)acetamidine + C00002 ATP -> C00008 ADP + C03373_Aminoimidazole ribotide_C8H14N3O7P + C00009 Orthophosphate in the cytoplasmic. R04208 C3 (ATP+2-(Formamido)-N1-(5'-phosphoribosyl)acetamidine=>ADP+Orthophosphate+Aminoimidazoleribotide) (EC 6.3.3.1), encoded by ADE5_7_KLULA_KLLA0A00957g. KEGG R04208.
- C00011 CO2 + C03373_Aminoimidazole ribotide_C8H14N3O7P -> C04751 1-(5-Phospho-D-ribosyl)-5-amino-4-imidazolecarboxylate in the cytoplasmic. R04209 C3 (Aminoimidazoleribotide+CO2=>1-(5-Phospho-D-ribosyl)-5-amino-4-imidazolecarboxylate) (EC 4.1.1.21), encoded by ADE2_KLLA0E02685g. KEGG R04209.
- C00002 ATP + C00049 L-Aspartate + C04751 1-(5-Phospho-D-ribosyl)-5-amino-4-imidazolecarboxylate -> C04823 1-(5'-Phosphoribosyl)-5-amino-4-(N-succinocarboxamide)-imidazole + C00008 ADP + C00009 Orthophosphate in the cytoplasmic. R04591 C3 (ATP+1-(5-Phospho-D-ribosyl)-5-amino-4-imidazolecarboxylate+L-Aspartate=>ADP+Orthophosphate+1-(5'-Phosphoribosyl)-5-amino-4-(N-succinocarboxamide)-imidazole) (EC 6.3.2.6), encoded by ADE1_KLULA_KLLA0C04235g. KEGG R04591.
- C04823 1-(5'-Phosphoribosyl)-5-amino-4-(N-succinocarboxamide)-imidazole <-> C04677 1-(5'-Phosphoribosyl)-5-amino-4-imidazolecarboxamide + C00122 Fumarate in the cytoplasmic. R04559 C3 (1-(5'-Phosphoribosyl)-5-amino-4-(N-succinocarboxamide)-imidazole<=>Fumarate+1-(5'-Phosphoribosyl)-5-amino-4-imidazolecarboxamide) (EC 4.3.2.2), encoded by ADE13_KLULA_KLLA0B13189g. KEGG R04559.
- C00001 H2O + C04494_Guanosine 3'-diphosphate 5'-triphosphate_C10H18N5O20P5 -> C01228_Guanosine 3',5'-bis(diphosphate)_C10H17N5O17P4 + C00009 Orthophosphate in the cytoplasmic. R03409 C3 (Guanosine3'-diphosphate5'-triphosphate+H2O=>Guanosine3',5'-bis(diphosphate)+Orthophosphate) (EC 3.6.1.11, 3.6.1.40), encoded by PPX1_KLULA_KLLA0B03806g. KEGG R03409.
- C00001 H2O + C00301 ADP-ribose -> C00117_D-Ribose 5-phosphate_C5H11O8P + C00020 AMP in the cytoplasmic. R01054 C3 (ADP-ribose+H2O=>AMP+D-Ribose5-phosphate) (EC 3.6.1.13, 3.6.1.21), encoded by YSA1_KLULA_KLLA0B09306g. KEGG R01054.
- C00001 H2O + C00700 XTP -> C00013 Diphosphate + C00655_Xanthosine 5'-phosphate_C10H13N4O9P in the cytoplasmic. R02720 C3 (XTP+H2O=>Xanthosine5'-phosphate+Diphosphate) (EC 3.6.1.19), encoded by HAM1_KLLA0B14058g. KEGG R02720.
- C00001 H2O + C01345 dITP -> C00013 Diphosphate + C06196_2'-Deoxyinosine 5'-phosphate_C10H13N4O7P in the cytoplasmic. R03531 C3 (dITP+H2O=>2'-Deoxyinosine5'-phosphate+Diphosphate) (EC 3.6.1.19), encoded by HAM1_KLLA0B14058g. KEGG R03531.
- C00001 H2O + C00286 dGTP -> C00013 Diphosphate + C00362 dGMP in the cytoplasmic. R01855 C3 (dGTP+H2O=>dGMP+Diphosphate) (EC 3.6.1.19), encoded by HAM1_KLLA0B14058g. KEGG R01855.
- C00001 H2O + C00081 ITP -> C00013 Diphosphate + C00130 IMP in the cytoplasmic. R00720 C3 (ITP+H2O=>IMP+Diphosphate) (EC 3.6.1.19, 3.6.1.8), encoded by HAM1_KLLA0B14058g. KEGG R00720.
- C00001 H2O + C06197_P1,P3-Bis(5'-adenosyl) triphosphate_C20H27N10O16P3 -> C00020 AMP + C00008 ADP in the cytoplasmic. R00187 C3 (P1,P3-Bis(5'-adenosyl)triphosphate+H2O=>ADP+AMP) (EC 3.6.1.29), encoded by HNT2_KLULA_KLLA0C10142g. KEGG R00187.
- C00001 H2O + C00575_3',5'-Cyclic AMP_C10H12N5O6P -> C00020 AMP in the cytoplasmic. R00191 C3 (3',5'-CyclicAMP+H2O=>AMP) (EC 3.1.4.17, 3.1.4.53), encoded by PDE1_KLULA_KLLA0D11528g or PDE2_KLULA_KLLA0A03619g. KEGG R00191.
- C00002 ATP + C03090 5-Phosphoribosylamine + C00037 Glycine -> C03838 5'-Phosphoribosylglycinamide + C00008 ADP + C00009 Orthophosphate in the cytoplasmic. R04144 C3 (ATP+5-Phosphoribosylamine+Glycine=>ADP+Orthophosphate+5'-Phosphoribosylglycinamide) (EC 6.3.4.13), encoded by ADE5_7_KLULA_KLLA0A00957g. KEGG R04144.
- C00002 ATP -> C00013 Diphosphate + C00575_3',5'-Cyclic AMP_C10H12N5O6P in the cytoplasmic. R00089 C3 (ATP=>3',5'-CyclicAMP+Diphosphate) (EC 4.6.1.1), encoded by CYR1_KLULA_KLLA0F15708g. KEGG R00089.